# tyrosine kinase with immunoglobulin like and EGF like domains 1
Class: catalytic receptor
Family: Type XII RTKs: TIE family of angiopoietin receptors
Genes: human TIE1; mouse Tie1; rat Tie1

Ligands:
1. compound 6li [Chan et al., 2022] (inhibitor, inhibition; pKd 9.1; human)
2. compound R-16 [PMID: 21967808] (inhibitor, inhibition; human; PMID 21967808)
3. corubrutinib (inhibitor, inhibition; pKd 7.4; human; PMID 34734694)
4. merestinib (inhibitor, inhibition; pKd 9.1; human; PMID 23275061)